ClpP2 (clpP2, PA3326)

Organism: Pseudomonas aeruginosa PAO1
Location: Cytoplasmic
General function: proteolysis
Specific function: serine-type endopeptidase activity